Uvrag: innate immunity interactions
Curated in InnateDB. Organism: Mus musculus.

Complex of 5 interactors (physical association). anti tag coimmunoprecipitation, macrophage, ascites, PMID 22423966
Complex of 5 interactors (physical association). anti tag coimmunoprecipitation, macrophage, ascites, PMID 22423967
Mir125a interacts with Uvrag (transcriptional regulation; Mir125a rna, Uvrag rna). enzymatic study, macrophage, ascites, PMID 25917095
Uvrag interacts with Becn1 (physical association). tandem affinity purification, liver, PMID 19270693